MNXR171303: 4-amino-4-deoxyprephenate dehydrogenase

Reaction: NADH (MNXM10) + CO2 (MNXM13) + H(+) (MNXM1) + 3-(4-aminophenyl)pyruvate (MNXM746953) = 4-amino-4-deoxyprephenate (MNXM746952) + NAD(+) (MNXM8)
Mass and charge balanced.
Compounds:
- NADH (MNXM10; chebi:57945), C21H27N7O14P2, charge -2, SMILES NC(=O)C1=CN([C@@H]2O[C@H](COP(=O)([O-])OP(=O)([O-])OC[C@H]3O[C@@H](N4C=NC5=C4N=CN=C5N)[C@H](O)[C@@H]3O)[C@@H](O)[C@H]2O)C=CC1
- CO2 (MNXM13; chebi:16526), CO2, charge 0, SMILES O=C=O
- H(+) (MNXM1; mnx:PROTON), H, charge 1, SMILES [H+]
- 3-(4-aminophenyl)pyruvate (MNXM746953; chebi:143071), C9H8NO3, charge -1, SMILES NC1=CC=C(CC(=O)C(=O)[O-])C=C1
- 4-amino-4-deoxyprephenate (MNXM746952; chebi:143070), C10H10NO5, charge -1, SMILES [NH3+][C@H]1C=C[C@@](CC(=O)C(=O)[O-])(C(=O)[O-])C=C1
- NAD(+) (MNXM8; chebi:57540), C21H26N7O14P2, charge -1, SMILES NC(=O)C1=CC=C[N+]([C@@H]2O[C@H](COP(=O)([O-])OP(=O)([O-])OC[C@H]3O[C@@H](N4C=NC5=C4N=CN=C5N)[C@H](O)[C@@H]3O)[C@@H](O)[C@H]2O)=C1
EC numbers: 1.3.1.121 (4-amino-4-deoxyprephenate dehydrogenase)

The same reaction in each source database:
- MetaCyc RXN-20193: 4-amino-4-deoxyprephenate + NAD+ => 3-(4-aminophenyl)pyruvate + CO2 + NADH + H+
- Rhea 59380: 4-amino-4-deoxyprephenate + NAD(+) = 3-(4-aminophenyl)pyruvate + CO2 + NADH + H(+)
